MAP2K4P1 (Homo sapiens): relations recorded in Comparative Toxicogenomics Database

MAP2K4P1 is affected by S-(1,2-dichlorovinyl)-L-cysteine [PMID 35811015]; aristolochic acid A [PMID 33212167]; benzo[a]pyrene [PMID 27901495]; doxorubicin [PMID 29803840]; lipopolysaccharide [PMID 35811015]; valproic acid [PMID 29154799].